GMP biosynthesis in Stenotrophomonas maltophilia (strain R551-3)

Class: Purine metabolism

Sub-pathway: GMP from XMP (L-Gln route)
Step 1 of 1: GMP synthase [glutamine-hydrolyzing], gene guaA (Smal_1672), UniProt B4SSX7, EC 6.3.5.2
  XMP + L-glutamine + ATP + H2O = GMP + L-glutamate + AMP + diphosphate + 2 H(+) [RHEA:11680]
  Function: Catalyzes the synthesis of GMP from XMP.
  Evidence for the pathway: by sequence model
